Organism: Gloeobacter violaceus (strain ATCC 29082 / PCC 7421)

Sub-pathway: chorismate from D-erythrose 4-phosphate and phosphoenolpyruvate
Step 2 of 7: 3-dehydroquinate synthase, gene aroB (glr2513), UniProt Q7NHM2, EC 4.2.3.4
  7-phospho-2-dehydro-3-deoxy-D-arabino-heptonate = 3-dehydroquinate + phosphate [RHEA:21968]
  Cofactors: NAD(+), Co(2+), Zn(2+)
  Location: Cytoplasm
  Function: Catalyzes the conversion of 3-deoxy-D-arabino-heptulosonate 7-phosphate (DAHP) to dehydroquinate (DHQ).
  Evidence for the pathway: by sequence model
Step 3 of 7: 3-dehydroquinate dehydratase, gene aroQ (glr2442), UniProt Q7NHU3, EC 4.2.1.10
  3-dehydroquinate = 3-dehydroshikimate + H2O [RHEA:21096]
  Evidence for the pathway: by sequence model
Step 5 of 7: Shikimate kinase, gene aroK (glr2710), UniProt Q7NH27, EC 2.7.1.71
  shikimate + ATP = 3-phosphoshikimate + ADP + H(+) [RHEA:13121]
  Cofactors: Mg(2+)
  Location: Cytoplasm
  Function: Catalyzes the specific phosphorylation of the 3-hydroxyl group of shikimic acid using ATP as a cosubstrate.
  Evidence for the pathway: by sequence model
Step 6 of 7: 3-phosphoshikimate 1-carboxyvinyltransferase, gene aroA (gll1038), UniProt Q7NLT3, EC 2.5.1.19
  3-phosphoshikimate + phosphoenolpyruvate => 5-O-(1-carboxyvinyl)-3-phosphoshikimate + phosphate [RHEA:21256]
  Location: Cytoplasm
  Evidence for the pathway: by sequence model
Step 7 of 7: Chorismate synthase, gene aroC (glr3393), UniProt Q7NFY1, EC 4.2.3.5
  5-O-(1-carboxyvinyl)-3-phosphoshikimate = chorismate + phosphate [RHEA:21020]
  Cofactors: FMNH2
  Evidence for the pathway: by sequence model

Pathway: chorismate biosynthesis (metabolic intermediate biosynthesis) in Gloeobacter violaceus (strain ATCC 29082 / PCC 7421).
